Pathway figure: L-Lactate protects neurons against excitotoxicity: implication of an ATP-mediated signaling cascade
Paper: L-Lactate protects neurons against excitotoxicity: implication of an ATP-mediated signaling cascade. P. Jourdain, et al. Sci Rep. 2016;6:21250. PMC4759786, F5
Candidate Homo sapiens genes, from OCR of the figure and alias matching: LDHA, LDHC, LDHB

Caption: Over stimulation of NMDA receptors by glutamate triggers a strong inflow of Ca2+; this overload of Ca2+ leading to excitotoxic cell death processes (1). L-Lactate is transported into the cell (2) and converted to Pyruvate by Lactate Dehydrogenase (LDH) (3). Pyruvate is transported into mitochondria through the Mitochondrial Pyruvate Carrier (MPC) to produce ATP (4). ATP is then released through pannexins and acts on the metabotropic purinergic receptor P2Y, likely P2Y2, in a autocrine/paracine manner (5). Stimulation of purinergic receptors activates the PI3K pathway (6) which, in turn, elicits the opening of KATP channels, hence leading to hyperpolarization of neurons (7), the consequence being a decrease in neuronal excitability leading to neuroprotection.
